Pathway figure: Vasopressin V2 Receptor in Drug-Induced Hyponatremia
Paper: The Role of Vasopressin V2 Receptor in Drug-Induced Hyponatremia. Sua Kim, et al. Front Physiol. 2021;12:797039. PMC8703040, F3

Caption: The canonical pathway from the vasopressin V2 receptor (V2R) to aquaporin-2 (AQP2) upregulation to induce drug-induced hyponatremia. Drugs that can cause hyponatremia bind to the V2R at basolateral membranes of collecting ducts and stimulate adenylyl cyclase activity, resulting in increased cAMP production. The cAMP/PKA signaling also induces enhanced AQP2 targeting to the apical membrane and increased AQP2 transcription probably through CREB phosphorylation.
